SRO9 (SGD:S000000542)
Organism: Saccharomyces cerevisiae S288C
Type: Gene Ontology causal activity model

Annotated activities:
- SRO9 has RNA binding [direct assay: PMID 10564276]
- SRO9 has mRNA binding [high throughput direct assay: PMID 23222640]
- SRO9 acts in regulation of translation [mutant phenotype: PMID 10564276]
Other statements:
- SRO9 (located in cytoplasmic stress granule) [direct assay: PMID 23222640]
- SRO9 (located in cytoplasmic stress granule) [high throughput direct assay: PMID 26777405]